Automatic matches of the figure's words to Homo sapiens gene names (unchecked): MTOR, ID3, ID4, ID1, ID2, S1PR2, NAMPT

Caption: Overview of the exploratory metabolomic results on the potential mechanism of ketamine and/or (2 R,6 R)-HNK, including inflammation, the nitric oxide (NO) signaling pathway, cholesterol metabolism, mammalian target of rapamycin (mTOR) and/or mitochondrial oxidative capacity. Directional changes of the metabolites and/or ratios are indicated as well as the source (red: human plasma; light blue: cerebrospinal fluid (CSF); yellow: mouse plasma and/or whole blood; dark blue: mouse brain). Light grey lines indicate additional interactions.
Paper: Comparative metabolomic analysis in plasma and cerebrospinal fluid of humans and in plasma and brain of mice following antidepressant-dose ketamine administration. Ruin Moaddel, et al. Transl Psychiatry. 2022;12:179. PMC9061764, F3
Pathway figure: Mechanism identified for ketamine and/or (2 R, 6 R)-hydroxynorketamine (HNK)
